Organism: Homo sapiens
EC: 3.6.5.-
Location: Cytoplasm
General function: Involved in GTP binding
Specific function: May play a role in cell proliferation, differentiation and death
Domains: TGS (PF02824), MMR_HSR1 (PF01926)

Associated metabolites:
Guanosine triphosphate

Gene Ontology:
Component: intracellular; cell part
Function: nucleotide binding; binding; gtp binding; purine nucleotide binding; guanyl ribonucleotide binding; guanyl nucleotide binding

References:
PMID 14702039, PMID 15489334, PMID 7929244

Protein: Developmentally-regulated GTP-binding protein 2 (gene DRG2, UniProt P55039, HMDBP08362, locus 17p11.2); also called DRG-2